Vitamin A
Dicentrarchus labrax, Comparative Toxicogenomics Database, MeSH D014801

Vitamin A results in increased expression of mRNA:
- BMP4, RARG, RXRA (PMID 16571146)
